Causal activity model. Organism: Homo sapiens.

1. protein serine/threonine kinase activity, enabled by CSNK1A1 [direct assay: PMID 31932442]
   input: RIPK3 [PMID 31932442]
   part of: positive regulation of necroptotic process [PMID 31932442]
   directly positively regulates (+) step 4 (RIPK3 protein serine/threonine kinase activity) [direct assay: PMID 31932442]
2. protein serine/threonine kinase activity, enabled by CSNK1D [direct assay: PMID 31932442]
   input: RIPK3 [PMID 31932442]
   part of: positive regulation of necroptotic process [PMID 31932442]
   directly positively regulates (+) step 4 (RIPK3 protein serine/threonine kinase activity) [direct assay: PMID 31932442]
3. protein serine/threonine kinase activity, enabled by CSNK1E [direct assay: PMID 31932442]
   input: RIPK3 [PMID 31932442]
   part of: positive regulation of necroptotic process [PMID 31932442]
   directly positively regulates (+) step 4 (RIPK3 protein serine/threonine kinase activity) [direct assay: PMID 31932442]
4. protein serine/threonine kinase activity, enabled by RIPK3 [direct assay: PMID 37884510]
   input: MLKL [PMID 37884510]
   occurs in: cytosol [PMID 22265413]
   part of: necroptotic signaling pathway [PMID 37884510]
   directly positively regulates (+) step 5 (MLKL wide pore channel activity) [direct assay: PMID 37884510]
5. wide pore channel activity, enabled by MLKL [direct assay: PMID 24703947]
   occurs in: plasma membrane [PMID 24703947]
   part of: execution phase of necroptosis [PMID 24703947]

Gene products: CSNK1A1, CSNK1D, CSNK1E, MLKL, RIPK3

Model: CSNK1A1, CSNK1D and CSNKE phosphorylate and activate RIPK3, leading to necroptosis (Human).